Mevalonate pathway
Expansion strategies for Vδ2 γδT cells in cancer immunotherapy: Activation, cytokines, and culture conditions. Natalia Lehman, et al. World J Clin Oncol. 2025 Oct 24;16(10). PMC12576537, F1

Mevalonate pathway. N-aminobisphosphonates, including zoledronate, inhibit the mevalonate pathway by blocking farnesyl pyrophosphate synthase. This results in intracellular accumulation of isopentenyl pyrophosphate and its metabolites, which are recognized by Vδ2 T cells. APC: Antigen-presenting cell; FFPS: Farnesyl pyrophosphate synthase; HMG-CoA: 3-hydroxy-3-methyl-glutaryl-coenzyme A; HMGCR: 3-hydroxy-3-methyl-glutaryl-coenzyme A reductase; IPP: Isopentenyl pyrophosphate
